L-methionine biosynthesis via de novo pathway in Pectobacterium carotovorum subsp. carotovorum (strain PC1)

Class: Amino-acid biosynthesis

Sub-pathway: O-succinyl-L-homoserine from L-homoserine
Step 1 of 1: Homoserine O-succinyltransferase, gene metAS (PC1_3780), UniProt C6DFQ6, EC 2.3.1.46
  L-homoserine + succinyl-CoA = O-succinyl-L-homoserine + CoA [RHEA:22008]
  Location: Cytoplasm
  Evidence for the pathway: by sequence model
